Reaction: D-amino acid:quinone oxidoreductase (deaminating)
KEGG reaction R09493

[Equation]
D-Amino acid + H2O + Quinone <=> 2-Oxo acid + Ammonia + Hydroquinone

[Compounds]
  H2O (C00001, H2O)
  Ammonia (C00014, NH3)
  2-Oxo acid (C00161, C2HO3R)
  D-Amino acid (C00405, C2H4NO2R)
  Quinone (C15602)
  Hydroquinone (C15603)

[Substrate-product pairs]
  2-Oxo acid / D-Amino acid (RC00025)

[Enzymes]
  D-amino acid dehydrogenase (quinone) (EC 1.4.5.1)

[Orthologs]
  D-amino-acid dehydrogenase (dadA, K00285): E. coli dadA

[Cross-references]
  RHEA: 45999
